Ortholog: 4-hydroxy-2,2'-bipyrrole-5-carbaldehyde O-methyltransferase
KEGG ortholog K27675
Symbol: redI
EC: 2.1.1.-

Reactions catalysed:
* 4-Hydroxy-2,2'-bipyrrole-5-carbaldehyde + S-Adenosyl-L-methionine <=> 4-Methoxy-2,2'-bipyrrole-5-carbaldehyde + S-Adenosyl-L-homocysteine (R11670)

Pathways:
* Prodigiosin biosynthesis (map00333)
* Metabolic pathways (map01100)
* Biosynthesis of secondary metabolites (map01110)

Modules:
* Undecylprodigiosin biosynthesis, L-proline => undecylprodigiosin (M00838)
